Novel Lipoprotein(a) Catabolism Pathway via Apolipoprotein(a) Recycling: Adding the Plasminogen Receptor PlgRKT to the List
A Novel Lipoprotein(a) Catabolism Pathway via Apolipoprotein(a) Recycling: Adding the Plasminogen Receptor PlgRKT to the List. Calvin Yeang, et al. Circ Res. 2017 Mar 31;120(7):1050-1052. PMC5470738, F1

Several hepatic receptors are involved in Lp(a) catabolism. The plasminogen receptor PlgRKT is responsible for a futile cycle of Lp(a) and apo(a) uptake in Rab5 early endosomes with subsequent apo(a) recycling via Rab11 recycling endosomes. The secreted apo(a) can re-associate with newly-formed or circulating LDL to generate new Lp(a). LDLR and LRP1 are PCSK9-sensitive clearance receptors for which Lp(a) needs to compete with apoE-bearing TRLs, a process influenced by the apoE genotype. Uptake via this clathrin-mediated endocytosis pathway will lead to lysosomal degradation of the Lp(a)-lipid moiety (i.e. LDL) and associated apo(a). Finally, other receptors such as SR-BI have been implicated and result in lysosomal degradation of the whole particle or the lipid content.

Text mining of the figure suggests these Homo sapiens genes: LPA, APOE, EPO, LRP1, LDLR, PLGRKT, AAAS
Text mining of the figure suggests these Mus musculus genes: Apoe, Epo, Lrp1, Ldlr, Plgrkt, Aaas
